Operon: ndhF to ybcI operon
Species: Bacillus subtilis 168
Database: SubtiWiki

Genes in order:
1. ndhF (BSU_01830): subunit of a Na+:bicarbonate transporter
2. ybcC (BSU_01845): subunit of a Na+:bicarbonate transporter
3. ybcF (BSU_01860): unknown
4. ybcH (BSU_01870): unknown
5. ybcI (BSU_01880): unknown
